MNXR134976: proline betaine transport in via ABC system

Reaction: H(+) (MNXM1) [side 1] + ADP (MNXM40333) [side 1] + Octodecanoyl-ACP (MNXM7607) [side 1] + phosphate (MNXM9) [side 1] = ATP (MNXM3) [side 1] + Octodecanoyl-ACP (MNXM7607) [side 2] + H2O (WATER) [side 1]
Mass and charge balanced. Transport between compartments.
Compounds:
- H(+) (MNXM1; mnx:PROTON), H, charge 1, SMILES [H+]
- ADP (MNXM40333; chebi:456216), C10H12N5O10P2, charge -3, SMILES NC1=NC=NC2=C1N=CN2[C@@H]1O[C@H](COP(=O)([O-])OP(=O)([O-])[O-])[C@@H](O)[C@H]1O
- Octodecanoyl-ACP (MNXM7607; seedM:cpd11573)
- phosphate (MNXM9; chebi:43474), HO4P, charge -2, SMILES [H]OP(=O)([O-])[O-]
- ATP (MNXM3; chebi:30616), C10H12N5O13P3, charge -4, SMILES NC1=NC=NC2=C1N=CN2[C@@H]1O[C@H](COP(=O)([O-])OP(=O)([O-])OP(=O)([O-])[O-])[C@@H](O)[C@H]1O
- H2O (WATER; mnx:WATER), H2O, charge 0, SMILES [H]O[H]

The same reaction in each source database:
- ModelSEED rxn05637 (proline betaine transport in via ABC system): H2O [inside] + ATP [inside] + Octodecanoyl-ACP [outside] = ADP [inside] + Phosphate [inside] + H+ [inside] + Octodecanoyl-ACP [inside]
